MNXR184229: reaction in the MetaNetX namespace

Reaction: BCCP-monomers (MNXM16230) + (R)-lipoyl-5'-AMP (MNXM732889) = 2 H(+) (MNXM1) + Lipoyl-Protein-N6-lipoyllysine (MNXM527980) + AMP (MNXM728294)
Mass and charge balanced.
Compounds:
- BCCP-monomers (MNXM16230; seedM:cpd22422), C6H14N2O*2, charge 2, SMILES [*][NH2+][C@@H](CCCC[NH3+])C([*])=O
- (R)-lipoyl-5'-AMP (MNXM732889; chebi:83091), C18H25N5O8PS2, charge -1, SMILES NC1=NC=NC2=C1N=CN2[C@@H]1O[C@H](COP(=O)([O-])OC(=O)CCCC[C@@H]2CCSS2)[C@@H](O)[C@H]1O
- H(+) (MNXM1; mnx:PROTON), H, charge 1, SMILES [H+]
- Lipoyl-Protein-N6-lipoyllysine (MNXM527980; seedM:cpd27418), C14H25N2O2S2*2, charge 1, SMILES [*][NH2+][C@@H](CCCCNC(=O)CCCC[C@H]1CCSS1)C([*])=O
- AMP (MNXM728294; chebi:456215), C10H12N5O7P, charge -2, SMILES NC1=NC=NC2=C1N=CN2[C@@H]1O[C@H](COP(=O)([O-])[O-])[C@@H](O)[C@H]1O

The same reaction in each source database:
- ModelSEED rxn41745: Lipoyl-AMP + BCCP-monomers = AMP + 2 H+ + Lipoyl-Protein-N6-lipoyllysine
